EC 3.7.1.9: 2-hydroxymuconate-6-semialdehyde hydrolase

Reaction catalysed:
- (2Z,4E)-2-hydroxy-6-oxohexa-2,4-dienoate + H2O = 2-oxopent-4-enoate + formate + H(+)
Other names: 2-hydroxymuconate-semialdehyde hydrolase
Comments:
- The enzyme is involved in the degradation of catechols.
Class: Hydrolases (EC 3.-.-.-) > Acting on carbon-carbon bonds (EC 3.7.-.-) > In ketonic substances (EC 3.7.1.-)
Rhea reactions: (2Z,4E)-2-hydroxy-6-oxohexa-2,4-dienoate + H2O = 2-oxopent-4-enoate + formate + H(+) (RHEA:14549)
Pathways recorded on its proteins:
- Aromatic compound metabolism; benzoate degradation via hydroxylation (2)

Swiss-Prot proteins (2 in 2 organisms):
- Pseudomonas putida (Arthrobacter siderocapsulatus): xylF (P23106)
- Pseudomonas sp. (strain CF600): dmpD (P19076)
